ARGLU1: innate immunity interactions
Curated in InnateDB. Organism: Homo sapiens.

- EEB physically associates with ARGLU1 (physical association). anti bait coimmunoprecipitation, epithelial cell, prostate gland, PMID 24457600